A KEGG ortholog group

Name of this ortholog: E3 ubiquitin-protein ligase HECTD1
KEGG ortholog K12231
Symbol: HECTD1
EC: 2.3.2.26

[Genes in model organisms]
  Homo sapiens (human): HECTD1
  Mus musculus (house mouse): Hectd1
  Drosophila melanogaster (fruit fly): Ufd4
  Caenorhabditis elegans (nematode): hecd-1
  Rattus norvegicus (rat): Hectd1
